NAD(+) biosynthesis in Levilactobacillus brevis (strain ATCC 367 / BCRC 12310 / CIP 105137 / JCM 1170 / LMG 11437 / NCIMB 947 / NCTC 947) (Lactobacillus brevis)

Class: Cofactor biosynthesis

Sub-pathway: NAD(+) from deamido-NAD(+) (ammonia route)
Step 1 of 1: NH(3)-dependent NAD(+) synthetase, gene nadE (LVIS_0544), UniProt Q03SX9, EC 6.3.1.5
  deamido-NAD(+) + NH4(+) + ATP = AMP + diphosphate + NAD(+) + H(+) [RHEA:21188]
  Evidence for the pathway: by sequence model
